Regulated entity: TRHR
Type: protein
Organism: Homo sapiens
Identifier: P34981
Protein name: Thyrotropin-releasing hormone receptor

Curated causal relations that act on it:
1. TRH (Pro-thyrotropin-releasing hormone) up-regulates the activity of TRHR by binding.
  Evidence (PMID 27515033; Homo sapiens, thyroid gland): When TRH reaches the pars distalis of the pituitary, it regulates cells that express TRH receptor-1 (TRH-R1), such as the thyrotrophs. These cell types are subject to a multifactorial regulation that determines the extent and specificity of their response to TRH.